Category: leukocyte ig like
Organism: Homo sapiens
Source: Almen2009, functional category of intercellular communication
Parent category: receptor

Members (6):
- IGSF1, LILRA2, LILRA3, LILRA4, LILRA5, LILRB5